Caption: Synthetic pathway to triclosan-coumarin and triclosan-chromone hybrids.
Paper: Synthesis, Leishmanicidal and Cytotoxic Activity of Triclosan-Chalcone, Triclosan-Chromone and Triclosan-Coumarin Hybrids . Elver Otero, et al. Molecules. 2014 Sep;19(9):13251-13266. PMC6271011, SF2
Pathway figure: Synthetic pathway to triclosan-coumarin and triclosan-chromone hybrids
